Menaquinone biosynthesis in Cytophaga hutchinsonii (strain ATCC 33406 / DSM 1761 / CIP 103989 / NBRC 15051 / NCIMB 9469 / D465)

Class: Quinol/quinone metabolism

Member: 2-succinyl-5-enolpyruvyl-6-hydroxy-3-cyclohexene-1-carboxylate synthase, gene menD (CHU_1759), UniProt Q11U88, EC 2.2.1.9
  isochorismate + 2-oxoglutarate + H(+) = 5-enolpyruvoyl-6-hydroxy-2-succinyl-cyclohex-3-ene-1-carboxylate + CO2 [RHEA:25593]
  Cofactors: Mg(2+), Mn(2+), thiamine diphosphate
  Function: Catalyzes the thiamine diphosphate-dependent decarboxylation of 2-oxoglutarate and the subsequent addition of the resulting succinic semialdehyde-thiamine pyrophosphate anion to isochorismate to yield 2-succinyl-5-enolpyruvyl-6-hydroxy-3-cyclohexene-1-carboxylate (SEPHCHC).
  Evidence for the pathway: by sequence model
